Text mining of the figure suggests these Homo sapiens genes: ATF6, ATF4, 100187907

Caption: ERS and unfolded protein response (UPR). ATF6, IRE-1α, and PERK are the three transmembrane proteins that regulate UPR. GRP78 binds to the three sensor proteins under normal state of protein folding, resulting in UPR silencing. As the misfolded proteins accumulate, GRP78 dissociates from them and binds to the misfolded proteins. Being separated from GRP78, three proteins (ATF6, IRE-1α, and PERK) activate the downstream signaling pathway. The activated IRE-1α slices the mRNA of XBP1 to form the active transcription factor XBP1s []. XBP1s inhibits the expression of CHOP and activates ERAD-mediated unfolded protein degradation []. However, chronic ERS initiates the death pathway of IRE-1α, including RIDD, to degrade some intracellular mRNA []. Meanwhile, IRE-1α not only interacts with TRAF2 to activate ASK1 and Caspase12 but also triggers JNK-mediated apoptosis []. Activated PERK can phosphorylate eIF-2α to halt mRNA translation, leading to the reduction of the initiation complex for the temporary loss of protein synthesis. Phosphorylated eIF-2α triggers ATF4 translation, increases the expression of CHOP, and mediates apoptosis []. However, chronic ERS induces GADD34 expression to dephosphorylate p-eIF-2α []. Under ERS, ATF6 translocates from the ER to the Golgi after being dissociated from GRP78 and obtains transcriptional activity through being cleaved by the proteases S1P and S2P. Sliced ATF6 upregulates the expression of XBP1, which results in relieving ERS by enhancing ERAD or inhibiting the expression of CHOP []. Together, downstream effects after these signaling pathways include ERAD of misfolded proteins, inhibition of translation, induction of apoptosis or inflammation, and regulation of lipid metabolism. XBP1: X-box binding protein-1; CHOP: C/EBP homologous protein; ERAD: ER-associated degradation; RIDD: regulated IRE-1α-dependent decay; TRAF2: TNF-receptor associated factor 2; ASK1: apoptosis signal-regulating kinase; JNK: Jun N-terminal kinase; eIF-2α: eukaryotic translation initiation factor 2α; ATF4: activating transcription factor 4; GADD34: DNA damage-inducible gene 34.
Paper: Understanding the Role of Exercise in Nonalcoholic Fatty Liver Disease: ERS-Linked Molecular Pathways. Yong Zou, et al. Mediators Inflamm. 2020;2020:6412916. PMC7397409, Figure 1
Pathway figure: ERS and unfolded protein response (UPR)
